AMP biosynthesis via salvage pathway in Corynebacterium glutamicum (strain R)

Class: Purine metabolism

Sub-pathway: AMP from ADP
Step 1 of 1: Adenylate kinase, gene adk (cgR_0670), UniProt A4QBP4, EC 2.7.4.3
  AMP + ATP = 2 ADP [RHEA:12973]
  Location: Cytoplasm
  Function: Catalyzes the reversible transfer of the terminal phosphate group between ATP and AMP. Plays an important role in cellular energy homeostasis and in adenine nucleotide metabolism.
  Evidence for the pathway: by sequence model

Sub-pathway: AMP from adenine
Step 1 of 1: Adenine phosphoribosyltransferase, gene apt (cgR_1700), UniProt A4QEM8, EC 2.4.2.7
  AMP + diphosphate = 5-phospho-alpha-D-ribose 1-diphosphate + adenine [RHEA:16609]
  Location: Cytoplasm
  Function: Catalyzes a salvage reaction resulting in the formation of AMP, that is energically less costly than de novo synthesis.
  Evidence for the pathway: by sequence model
